Reaction: diphosphate (MNXM11) + AMP (MNXM728294) + Octadecynoyl-CoA (MNXM90369) = ATP (MNXM3) + octadecynoic acid (MNXM65318) + CoA (MNXM727276)
Not balanced or not checked.

The same reaction in each source database:
- ModelSEED: ATP + CoA + octadecynoate = PPi + AMP + Octadecynoyl-CoA

Names: fatty-acid--CoA ligase (octadecynoate); FACOAL182; long-chain-fatty-acid--CoA ligase
EC numbers: 6.2.1.3 (long-chain-fatty-acid--CoA ligase)
Source identifiers: ModelSEED rxn09447
MetaNetX MNXR136032
